ASH2L
Type: protein
Organism: Homo sapiens
Identifier: Q9UBL3
Protein name: Set1/Ash2 histone methyltransferase complex subunit ASH2

Curated causal relations that act on it:
MEF2D (Myocyte-specific enhancer factor 2D) up-regulates ASH2L (indirect).
  Evidence (PMID 18026121; Homo sapiens, muscle): Targeting of ash2l to specific genes is mediated by the transcriptional regulator mef2d. Furthermore, this interaction is modulated during differentiation through activation of the p38 mapk signaling pathway via phosphorylation of mef2d.